phox2a (ZFIN:ZDB-GENE-000223-14)
Organism: Danio rerio
Type: Gene Ontology causal activity model

Annotated activities:
- phox2a acts causally upstream of or within locus ceruleus development [mutant phenotype: PMID 10595509]
- phox2a acts causally upstream of or within noradrenergic neuron development [mutant phenotype: PMID 10595509]
- phox2a acts causally upstream of or within brain development [genetic interaction: PMID 14534139]
- phox2a acts causally upstream of or within neuron development [mutant phenotype: PMID 10191060]